Ortholog: 9-cis-beta-carotene 9',10'-cleaving dioxygenase
KEGG ortholog K17912
Symbol: CCD7
EC: 1.13.11.68

Reactions catalysed:
- 9-cis-beta-Carotene + Oxygen <=> 9-cis-10'-Apo-beta-carotenal + beta-Ionone (R10557)

Pathways:
- Carotenoid biosynthesis (map00906)
- Biosynthesis of secondary metabolites (map01110)

Functional classification:
- Enzymes > 1. Oxidoreductases > 1.13  Acting on single donors with incorporation of molecular oxygen (oxygenases) > 1.13.11  With incorporation of two atoms of oxygen > 1.13.11.68  9-cis-beta-carotene 9',10'-cleaving dioxygenase

Genes in model organisms:
- Arabidopsis thaliana (thale cress): CCD7
- Oryza sativa japonica (Japanese rice): CCD7

References:
- Alder A et al. The path from beta-carotene to carlactone, a strigolactone-like plant hormone. Science 335:1348-51 (2012) PMID:22422982
